serotonin and melatonin biosynthesis (MetaCyc pathway; reactions matched in BKMS-react)

- acetylserotonin O-methyltransferase (EC 2.1.1.4) [Homo sapiens ASMT; Mus musculus Asmt; Arabidopsis thaliana ASMT, OMT1]: S-adenosyl-L-methionine + N-acetylserotonin = S-adenosyl-L-homocysteine + melatonin
   note: natural substrates
   ids: KEGG R03130; MetaCyc ACETYLSEROTONIN-O-METHYLTRANSFERASE-RXN; SABIO-RK 2965; BRENDA BR40580
- arylamine N-acetyltransferase (EC 2.3.1.5) [Homo sapiens NAT1, NAT2; Mus musculus Nat1, Nat2, Nat3; Escherichia coli K-12 nhoA]; aralkylamine N-acetyltransferase (EC 2.3.1.87) [Homo sapiens AANAT; Mus musculus Aanat; Saccharomyces cerevisiae S288C IAT4; Arabidopsis thaliana SNAT2, NSI]: acetyl-CoA + serotonin = CoA + N-acetylserotonin
   note: natural substrates
   ids: KEGG R02911; MetaCyc RXN3DJ-35528; SABIO-RK 2771; BRENDA BS320965
- tryptophan 5-monooxygenase (EC 1.14.16.4) [Homo sapiens TPH1, TPH2; Mus musculus Tph1, Tph2]: L-tryptophan + 5,6,7,8-tetrahydropteridine + dioxygen = 5-hydroxy-L-tryptophan + 4a-hydroxytetrahydropteridine
   note: natural substrates
   ids: MetaCyc TRYPTOPHAN-5-MONOOXYGENASE-RXN
- aromatic-L-amino-acid decarboxylase (EC 4.1.1.28) [Homo sapiens DDC; Mus musculus Ddc]; phenylalanine decarboxylase (EC 4.1.1.53): 5-hydroxy-L-tryptophan = 5-hydroxytryptamine + CO2
   note: natural substrates
   ids: KEGG R02701; MetaCyc RXN3DJ-170; SABIO-RK 2594; BRENDA BR49520
Gene names in square brackets are Swiss-Prot proteins with that EC number.